Drug: Naratriptan (INN)
KEGG drug D08255
Also called: Naramig (TN)

[Properties]
Formula: C17H25N3O2S
Exact mass: 335.1667
Mol weight: 335.47

[Efficacy]
Antimigraine, Vasoconstrictor, Serotonin receptor agonist

[Targets]
HTR1B
HTR1D

[Pathways of the targets]
Neuroactive ligand-receptor interaction (hsa04080)
Serotonergic synapse (hsa04726)

[Metabolism]
Enzyme: CYP1A2, CYP2C9, CYP2D6, CYP2E1, CYP3A4, CYP3A5

[Class]
Neuropsychiatric agent
DG01483  5-HT1A-receptor agonist
Analgesic
DG01484  5-HT1B-receptor agonist
DG01485  5-HT1D-receptor agonist
DG01518  5-HT1B/1D-receptor agonist
DG01943  Triptan
Metabolizing enzyme substrate
DG01892  CYP1A2 substrate
DG01642  CYP2C9 substrate
DG01644  CYP2D6 substrate
DG02855  CYP2E1 substrate
DG01633  CYP3A/CYP3A4 substrate
DG02913  CYP3A4 substrate
DG02925  CYP3A5 substrate

[Classification]
Anatomical Therapeutic Chemical (ATC) classification > N NERVOUS SYSTEM > N02 ANALGESICS > N02C ANTIMIGRAINE PREPARATIONS > N02CC Selective serotonin (5HT1) agonists > N02CC02 Naratriptan
Drug groups > Neuropsychiatric agent > DG01483  5-HT1A-receptor agonist > DG00837  Naratriptan
Drug groups > Analgesic > DG01484  5-HT1B-receptor agonist > DG00837  Naratriptan
Drug groups > Analgesic > DG01485  5-HT1D-receptor agonist > DG00837  Naratriptan
Drug groups > Analgesic > DG01518  5-HT1B/1D-receptor agonist > DG00837  Naratriptan
Drug groups > Analgesic > DG01943  Triptan > DG00837  Naratriptan
Drug groups > Metabolizing enzyme substrate > DG01892  CYP1A2 substrate > DG00837  Naratriptan
Drug groups > Metabolizing enzyme substrate > DG01642  CYP2C9 substrate > DG00837  Naratriptan
Drug groups > Metabolizing enzyme substrate > DG01644  CYP2D6 substrate > DG00837  Naratriptan
Drug groups > Metabolizing enzyme substrate > DG02855  CYP2E1 substrate > DG00837  Naratriptan
Drug groups > Metabolizing enzyme substrate > DG01633  CYP3A/CYP3A4 substrate > DG02913  CYP3A4 substrate > DG00837  Naratriptan
Drug groups > Metabolizing enzyme substrate > DG02925  CYP3A5 substrate > DG00837  Naratriptan
Target-based classification of drugs > G Protein-coupled receptors > Rhodopsin family > Serotonin > HTR1B
Target-based classification of drugs > G Protein-coupled receptors > Rhodopsin family > Serotonin > HTR1D
Drug metabolizing enzymes and transporters [br08309.html] > Drug metabolizing enzymes

[Comment]
Sumatriptan derivative
Same as: C07792
ATC code: N02CC02
Chemical structure group: DG00837
Product (DG00837): D00674<JP/US>

[Cross-references]
CAS: 121679-13-8
PubChem: 96024943
ChEBI: 7478
LigandBox: D08255
J-GLOBAL: J550.688C
